# nucleoporin NUP82
KEGG ortholog K18719
Symbol: NUP82

Functional classification
KEGG Orthology (KO) > Brite Hierarchies > Protein families: genetic information processing > Messenger RNA biogenesis
Messenger RNA biogenesis > Eukaryotic type > mRNA surveillance and transport factors > Transport factors > Nuclear pore complex

Genes in model organisms
Saccharomyces cerevisiae (budding yeast): NUP82
Schizosaccharomyces pombe (fission yeast): nup82

Cross-references
GO: 0017056
TC: 1.I.1.1

References
Bailer SM et al. Nup116p associates with the Nup82p-Nsp1p-Nup159p nucleoporin complex. J Biol Chem 275:23540-8 (2000) PMID:10801828
